Pathway: CTP biosynthesis via de novo pathway
Organism: Escherichia coli O6:K15:H31 (strain 536 / UPEC)

Class: Pyrimidine metabolism

Sub-pathway: UDP from UMP (UMPK route)
Step 1 of 1: Uridylate kinase, gene pyrH (ECP_0179), UniProt Q0TLG2, EC 2.7.4.22
  UMP + ATP = UDP + ADP [RHEA:24400]
  Regulation: Allosterically activated by GTP. Inhibited by UTP.
  Location: Cytoplasm
  Evidence for the pathway: by sequence model

Sub-pathway: CTP from UDP
Step 2 of 2: CTP synthase, gene pyrG (ECP_2761), UniProt Q0TE79, EC 6.3.4.2
  UTP + L-glutamine + ATP + H2O = CTP + L-glutamate + ADP + phosphate + 2 H(+) [RHEA:26426]
  L-glutamine + H2O = L-glutamate + NH4(+) [RHEA:15889]
  UTP + NH4(+) + ATP = CTP + ADP + phosphate + 2 H(+) [RHEA:16597]
  Regulation: Allosterically activated by GTP, when glutamine is the substrate; GTP has no effect on the reaction when ammonia is the substrate. The allosteric effector GTP functions by stabilizing the protein conformation that binds the tetrahedral intermediate(s) formed during glutamine hydrolysis. Inhibited by the product CTP, via allosteric rather than competitive inhibition.
  Function: Catalyzes the ATP-dependent amination of UTP to CTP with either L-glutamine or ammonia as the source of nitrogen. Regulates intracellular CTP levels through interactions with the four ribonucleotide triphosphates.
  Evidence for the pathway: by sequence model
